Kinetic measurements of one enzymatic reaction
Aeromonas hydrophila: beta-lactamase (EC 3.5.2.6).
  forward direction; rate law Michaelis-Menten; recombinant; pH 6.5, 30 °C; Km(Ticarcillin) 0.00025 ± 1e-05 M, kcat/Km(Ticarcillin) 1.4e+04 M^-1 s^-1, kcat 3.5 s^-1
Bacteroides fragilis: beta-lactamase (EC 3.5.2.6), ccrA (P25910). Source: Biochemical characterization of the metallo-beta-lactamase CcrA from Bacteroides fragilis TAL3636 (PMID 1510410).
  forward direction; rate law Michaelis-Menten; recombinant; pH 7.2, 25 °C; Km(Ticarcillin) 7e-05 M, kcat 89 s^-1
Enterobacter cloacae: beta-lactamase (EC 3.5.2.6), nmcA (P52663). Source: A kinetic study of NMC-A beta-lactamase, an Ambler class A carbapenemase also hydrolyzing cephamycins (PMID 8807798).
  forward direction; recombinant; pH 7, 37 °C; Km(Ticarcillin) 0.000152 M, kcat 81 s^-1, kcat/Km(Ticarcillin) 0.53 M^-1 s^-1
Escherichia coli: beta-lactamase (EC 3.5.2.6).
  forward direction; recombinant; Km(Ticarcillin) 1.4e-05 ± 2e-06 M, kcat/Km(Ticarcillin) 3e+06 M^-1 s^-1, kcat 42 ± 2 s^-1
  forward direction; recombinant; Km(Ticarcillin) 2e-06 ± 3e-07 M, kcat/Km(Ticarcillin) 1.4e+07 M^-1 s^-1, kcat 23 ± 3 s^-1
  forward direction; recombinant; Km(Ticarcillin) 7e-06 ± 2e-06 M, kcat/Km(Ticarcillin) 2e+05 M^-1 s^-1, kcat 2 ± 0.3 s^-1
  forward direction; recombinant; Km(Ticarcillin) 3.6e-05 ± 4e-06 M, kcat 135 ± 10 s^-1, kcat/Km(Ticarcillin) 4e+06 M^-1 s^-1
  forward direction; pH 7, 37 °C; kcat/Km(Ticarcillin) 1.62e+07 M^-1 s^-1, Km(Ticarcillin) 1.2e-05 ± 1.8e-06 M, kcat 195 ± 20 s^-1
  forward direction; pH 7, 37 °C; kcat 9 ± 1.8 s^-1, kcat/Km(Ticarcillin) 4.5e+06 M^-1 s^-1, Km(Ticarcillin) 2e-06 ± 1e-06 M
  forward direction; recombinant; Km(Ticarcillin) 6.5e-05 ± 4e-06 M, kcat 9.6 ± 1 s^-1, kcat/Km(Ticarcillin) 1e+05 M^-1 s^-1
  forward direction; recombinant; kcat/Km(Ticarcillin) 1.6e+06 M^-1 s^-1, Km(Ticarcillin) 1.2e-05 ± 1e-06 M, kcat 19 ± 1 s^-1
  forward direction; recombinant; Km(Ticarcillin) 0.000443 ± 3.5e-05 M, kcat 260 ± 24 s^-1, kcat/Km(Ticarcillin) 6e+05 M^-1 s^-1
Klebsiella oxytoca: beta-lactamase (EC 3.5.2.6).
  forward direction; pH 7, 37 °C; kcat 4 ± 0.8 s^-1, kcat/Km(Ticarcillin) 0 to 1e+04 M^-1 s^-1
Nocardia asteroides: beta-lactamase (EC 3.5.2.6), bla (Q9EZQ7). Source: Molecular and biochemical analysis of AST-1, a class A beta-lactamase from Nocardia asteroides sensu stricto (PMID 11181374).
  forward direction; recombinant; pH 7, 37 °C; Km(Ticarcillin) 7e-06 ± 5e-07 M
Nocardia farcinica: beta-lactamase (EC 3.5.2.6), bla (Q5YXD6). Source: Biochemical-genetic analysis and distribution of FAR-1, a class A beta-lactamase from Nocardia farcinica (PMID 10390216).
  forward direction; recombinant; pH 7, 30 °C; kcat/Km(Ticarcillin) 1.6e-06 M s^-1, Km(Ticarcillin) 3.1e-05 M, kcat 49.5 s^-1
Proteus mirabilis: beta-lactamase (EC 3.5.2.6).
  forward direction; pH 7, 37 °C; kcat 6 ± 1.2 s^-1, Km(Ticarcillin) 2.4e-05 ± 3.6e-06 M, kcat/Km(Ticarcillin) 2.5e+05 M^-1 s^-1
Pseudomonas aeruginosa: beta-lactamase (EC 3.5.2.6), bla(BEL1) (Q3SAW3). Source: BEL-1, a novel clavulanic acid-inhibited extended-spectrum beta-lactamase, and the class 1 integron In120 in Pseudomonas aeruginosa (PMID 16127048).
  forward direction; recombinant; pH 7, 30 °C; kcat/Km(Ticarcillin) 7.5e+05 M^-1 s^-1, Km(Ticarcillin) 8e-06 M, kcat 6 s^-1
Serratia fonticola: beta-lactamase (EC 3.5.2.6), P80545. Source: Characterization and amino acid sequence analysis of a new oxyimino cephalosporin-hydrolyzing class A beta-lactamase from Serratia fonticola CUV (PMID 9300809).
  forward direction; rate law Michaelis-Menten; recombinant; pH 7, 37 °C; kcat 115 s^-1, Km(Ticarcillin) 3.1e-05 M, kcat/Km(Ticarcillin) 3.7e+06 M^-1 s^-1
Shewanella algae: beta-lactamase (EC 3.5.2.6), blaOXA-55 (Q6VCW0). Source: Genetic and biochemical characterization of a chromosome-encoded carbapenem-hydrolyzing ambler class D beta-lactamase from Shewanella algae (PMID 15105119).
  forward direction; recombinant; pH 7, 30 °C; Km(Ticarcillin) 2e-05 M, kcat 1 s^-1, kcat/Km(Ticarcillin) 5e+04 M^-1 s^-1
Shewanella livingstonensis: beta-lactamase (EC 3.5.2.6), bla (Q53BU1). Source: Genetic and biochemical characterization of the chromosome-encoded class B beta-lactamases from Shewanella livingstonensis (SLB-1) and Shewanella frigidimarina (SFB-1) (PMID 15772146).
  forward direction; rate law Michaelis-Menten; recombinant; pH 7, 30 °C; Km(Ticarcillin) 0.000115 M
Stenotrophomonas maltophilia: beta-lactamase (EC 3.5.2.6).
  forward direction; rate law Michaelis-Menten; pH 6.5, 30 °C; kcat/Km(Ticarcillin) 2.7e+06 M^-1 s^-1, Km(Ticarcillin) 0.00014 ± 2e-06 M, kcat 375 s^-1
  forward direction; rate law Michaelis-Menten; recombinant; pH 7, 25 °C; Km(Ticarcillin) 0.00049 ± 0.0001 M, concentration(Ticarcillin) 4.9e-05 to 0.0049 M, kcat 440 ± 70 s^-1, kcat/Km(Ticarcillin) 9e+05 M^-1 s^-1

Reaction: H2O + Ticarcillin <-> Substituted beta-amino acid (SABIO-RK)
MetaNetX Reaction: MNXR134086